Pathway figure: Egr-1 and Hipk2 are required for the TrkA to p75NTR switch that occurs downstream of IGF1-R
Paper: Egr-1 and Hipk2 are required for the TrkA to p75NTR switch that occurs downstream of IGF1-R. Hui Li, et al. Neurobiol Aging. ;30(12):2010-2020. PMC2776679, F7
Text mining of the figure suggests these Homo sapiens genes: IGF1, IGF1R, IRS2, PTEN, EGR1, HIPK2
Text mining of the figure suggests these Mus musculus genes: Igf1, Igf1r, Irs2, Pten, Hipk2

Caption: The progressive activation of IGF1-R signaling in the brain that accompanies aging leads to a naturally occurring TrkA to p75NTR switch. The signaling pathway downstream of IGF1-R requires IRS2, phosphatidylinositol 3-kinase (PI3K), the lipid second messenger phosphatidyilinositol-triphosphate (PIP3), and is under the regulatory control of PTEN and p44/p53 [,]. PTEN converts PIP3 into PIP2, whereas p44 downregulates PTEN. As a result of p44 overexpression, p44+/+ mice display hyperactivation of IGF1-R signaling, premature aging, and an early TrkA to p75NTR switch [,]. The TrkA to p75NTR switch requires Egr-1 and Hipk2; Egr-1 activates the transcription of p75NTR, whereas Hipk2 downregulates TrkA. This event most likely requires additional molecules that provide specificity to the signals mediated by Egr-1 and Hipk2 (indicated as a question mark). The downregulation of TrkA is expected to increase the half-life and signaling activities of p75NTR (see text), therefore “potentiating” the effects caused by the above transcriptional events. Finally, the activation of p75NTR has been linked to neuronal death and increased production of Aβ (please, see text). The neuronal death may –at least in some extent- be activated by Aβ itself acting as a ligand for p75NTR []. The sequence of positive events downstream of IGF1-R is shown by the green arrows. The points of inhibitory control are shown in red. Finally, the effects caused by Egr-1 and Hipk2 downstream of IGF1-R (described in this paper) are in blue.
